CD83: pathway-derived functional interactions
Reactome functional interaction network. Organism: Homo sapiens.

CD83 is acted on by [expression control] NFKB1, PPARG, SP1, SP3.